Reaction catalysed:
- N(8)-acetylspermidine + O2 + H2O = 4-acetamidobutanal + propane-1,3-diamine + H2O2
Rhea reactions: N(8)-acetylspermidine + O2 + H2O = 4-acetamidobutanal + propane-1,3-diamine + H2O2 (RHEA:25972)
Cofactors recorded on its proteins: FAD (1)
Pathways recorded on its proteins:
- Amine and polyamine degradation; spermine degradation (1)

Swiss-Prot proteins (1 in 1 organisms):
- Zea mays (Maize): MPAO1 (O64411)

This is EC 1.5.3.15, N(8)-acetylspermidine oxidase (propane-1,3-diamine-forming).
Class: Oxidoreductases (EC 1.-.-.-) > Acting on the CH-NH group of donors (EC 1.5.-.-) > With oxygen as acceptor (EC 1.5.3.-)
Comments:
- Also active with N(1)-acetylspermine, weak activity with N(1),N(12)-diacetylspermine.
- No activity with diaminopropane, putrescine, cadaverine, diaminohexane, norspermidine, spermine and spermidine.
- Absence of monoamine oxidase (EC 1.4.3.4) activity.
- Differs in specificity from EC 1.5.3.13, EC 1.5.3.14, EC 1.5.3.16 and EC 1.5.3.17.
- Formerly EC 1.5.3.11, EC 1.5.3.n6, EC 1.5.3.n7, EC 1.5.3.n8 and EC 1.5.3.n9.
